Pathway: glycogen biosynthesis
Organism: Bacillus cereus (strain Q1)

Class: Glycan biosynthesis

Member: Glycogen synthase, gene glgA (BCQ_4682), UniProt B9J2G5, EC 2.4.1.21
  [(1->4)-alpha-D-glucosyl](n) + ADP-alpha-D-glucose = [(1->4)-alpha-D-glucosyl](n+1) + ADP + H(+) [RHEA:18189]
  Evidence for the pathway: by sequence model
Member: 1,4-alpha-glucan branching enzyme GlgB, gene glgB (BCQ_4685), UniProt B9J2G8, EC 2.4.1.18
  Transfers a segment of a (1->4)-alpha-D-glucan chain to a primary hydroxy group in a similar glucan chain.
  Function: Catalyzes the formation of the alpha-1,6-glucosidic linkages in glycogen by scission of a 1,4-alpha-linked oligosaccharide from growing alpha-1,4-glucan chains and the subsequent attachment of the oligosaccharide to the alpha-1,6 position.
  Evidence for the pathway: by sequence model
Member: Glucose-1-phosphate adenylyltransferase, gene glgC (BCQ_4684), UniProt B9J2G7, EC 2.7.7.27
  alpha-D-glucose 1-phosphate + ATP + H(+) = ADP-alpha-D-glucose + diphosphate [RHEA:12120]
  Evidence for the pathway: by sequence model
